EC 3.2.1.48: sucrose alpha-glucosidase (BRENDA) (part 1 of 2)
Reaction: isomaltose + H2O = 2 D-glucose
Class: Hydrolases > Glycosylases > Glycosidases, i.e. enzymes that hydrolyse O- and S-glycosyl compounds
Synonyms: More, sucrase, sucrose alpha-glucohydrolase, sucrase-isomaltase, glucosidase, sucrose alpha-, intestinal sucrase, sucrase-invertase, alpha-glucosidase, isomaltase, SI, sucrase/isomaltase, pro-SI, sucrase-isomaltase enzyme complex, sucrose hydrolase, SUH, sucrase isomaltase, PF0132
KEGG pathways: Biosynthesis of secondary metabolites; Galactose metabolism; Starch and sucrose metabolism
MetaCyc pathways: cyclobis-(1rarr6)-alpha-nigerosyl degradation; starch degradation I; sucrose degradation III (sucrose invertase); sucrose degradation V (sucrose alpha-glucosidase)
BRENDA pathways: non-pathway related

Houck, C.M.; Pear, J.R.; Elliott, R.; Perchorowicz, J.T. Isolation of DNA encoding sucrase genes from Streptococcus salivarius and partial characterization of the enzymes expressed in Escherichia coli (1987), J. Bacteriol., 169, 3679-3684.
Organisms: Streptococcus salivarius
Natural substrates and products: maltose + H2O -> 2 glucose; sucrose + H2O -> D-glucose + D-fructose
KM: 48 mM for sucrose
pH optimum: 6.5
Cloning: expression in Escherichia coli
Application: agriculture (sucrose-metabolizing enzymes are tools in plant science, genes enconding various sucrose-metabolizing enzymes are valuable in genetic engineering of higher plants)

Abe, M.; Yamada, K.; Hosoya, N.; Moriuchi, S. Some properties of luminal sucrase and sucrase-isomaltase complex in rat small intestine (1985), J. Nutr. Sci. Vitaminol., 31, 243-252.
Organisms: Rattus rattus
Natural substrates and products: maltose + H2O -> 2 glucose; sucrose + H2O -> D-glucose + D-fructose
KM: 16 mM for sucrose
Molecular weight: 140000 Da (gel filtration, luminal); 290000 Da (gel filtration, sucrase-isomaltase complex, intestinal mucosa)

Matsushita, S. Purification and partial characterization of chick intestinal sucrase (1983), Comp. Biochem. Physiol. B, 76, 465-470.
Organisms: Gallus gallus
Protein: chicken
Natural substrates and products: isomaltose + H2O -> glucose; maltose + H2O -> 2 glucose; sucrose + H2O -> D-glucose + D-fructose
Substrates and products: isomaltose + H2O -> 2 D-glucose; maltose + H2O -> 2 D-glucose
Metals and ions: Na+ (low concentration: activation)
Inhibitors (-): Na+ (high concentration); sucrose (high concentration); Tris (concentration-dependent biphasic effect, first causing activation, fully competitive inhibition above pH 6.8, inhibition is stronger at alkaline pH values)
KM: 10.5 mM for sucrose
Molecular weight: 270000 Da (SDS-PAGE)
pH optimum: 6.5
pH range: 4.1-8.8 (activity almost neglegible at pH 4.1 and pH 8.8)
Temperature optimum: 37 °C (assay at)

Vasseur, M.; Van Melle, G.; Frangne, R.; Alvarado, F. Alkali-metal-ion- and H+-dependent activation and/or inhibition of intestinal brush-border sucrase. A model involving three functionally distinct key prototropic groups (1988), Biochem. J., 251, 667-675.
Organisms: Oryctolagus cuniculus
Protein: rabbit
Natural substrates and products: maltose + H2O -> 2 glucose; sucrose + H2O -> D-glucose + D-fructose
Metals and ions: Li+ (low concentration: activation); Na+ (low concentration: activation)
Inhibitors (-): H+ (competitive inhibitor in the interaction of sucrase with sucrose and sodium); Li+ (high concentration, 300 mM Li+, pH dependent inhibition, complete at pH 8); Na+ (high concentration)
KM: 22 mM for sucrose (value remains constant at Li+ concentration from 20-120 mM)

Trugnan, G.; Rousset, M.; Zweibaum, A. Castanospermine: a potent inhibitor of sucrase from the human enterocyte-like cell line Caco-2 (1986), FEBS Lett., 195, 28-32.
Organisms: Homo sapiens
Natural substrates and products: maltose + H2O -> 2 glucose; sucrose + H2O -> D-glucose + D-fructose
Inhibitors (-): castanospermine (no effect on the biosynthesis of sucrase)
KM: 9 mM for sucrose

Vasseur, M.; Tellier, Ch.; Alvarado, F. Sodium-dependent activation of intestinal brush-border sucrase: correlation with activation by deprotonation from pH 5 to 7 (1982), Arch. Biochem. Biophys., 218, 263-274.
Organisms: Oryctolagus cuniculus
Protein: rabbit
Natural substrates and products: maltose + H2O -> 2 glucose; sucrose + H2O -> D-glucose + D-fructose
Metals and ions: Na+ (low concentration: activation)
Inhibitors (-): H+ (competitive inhibitor in the interaction of sucrase with sucrose and sodium); Li+ (high concentration, 300 mM Li+, pH dependent inhibition, complete at pH 8)
pH range: 4.5-7.4; 4.8-9.2 (activating effect of sodium in the pH-range 4.8-7.2)
Temperature range: 17-37 °C

Montgomery, R.K.; Sybicki, M.A.; Forcier, A.G.; Grand, R.J. Rat intestinal microvillus membrane sucrase-isomaltase is a single high molecular weight protein and fully active enzyme in the absence of luminal factors (1981), Biochim. Biophys. Acta, 661, 346-349.
Organisms: Rattus rattus
Protein: rat, single protein with sucrase and isomaltase activity
Natural substrates and products: maltose + H2O -> 2 glucose; sucrose + H2O -> D-glucose + D-fructose
KM: 19.7 mM for sucrose; 20 mM for sucrose
Specific activity: 0.51 µmol/min/mg; 1.46 µmol/min/mg (adult rats)
Subunits: dimer (1 * 140000 - 160000 + 1 * 140000 -160000 2 large subunits, EC 3.2.1.48 and EC 3.2.1.10, functional dimer, SDS-PAGE)
Molecular weight: 140000 Da (1 * 140000 - 160000 + 1 * 140000 -160000 2 large subunits, EC 3.2.1.48 and EC 3.2.1.10, functional dimer, SDS-PAGE)

Hanozet, G.; Pircher, H.P.; Vanni, P.; Oesch, B.; Semenza, G. An example of enzyme hysteresis. The slow and tight interaction of some fully competitive inhibitors with small intestinal sucrase (1981), J. Biol. Chem., 256, 3703-3711.
Organisms: Oryctolagus cuniculus
Protein: rabbit
Natural substrates and products: maltose + H2O -> 2 glucose; sucrose + H2O -> D-glucose + D-fructose
Inhibitors (-): acarbose (BAY g 5421); deoxynojirimycin; Nojirimycin
pH optimum: 6.8

Conklin, K.A.; Yamashiro, K.M.; Gray, G.M. Human intestinal sucrase-isomaltase. Identification of free sucrase and isomaltase and cleavage of the hybrid into active distinct subunits (1975), J. Biol. Chem., 250, 5735-5741.
Organisms: Homo sapiens
Protein: human, sucrase/isomaltase molecule is an hybrid consisting of 2 distinct alpha-glucosidases
Natural substrates and products: maltose + H2O -> 2 glucose; sucrose + H2O -> D-glucose + D-fructose
KM: 20 mM for sucrose
Specific activity: 47 µmol/min/mg
Molecular weight: 130000 Da (gel filtration, density gradient, equilibrium centrifugation, sucrase subunit); 280000 Da (gel filtration, density gradient equilibrium centrifugation, human, sucrase-isomaltase complex)
pH optimum: 6-6.5
pH range: 4-7.8 (pH 4, 35% of maximal activity, pH 7.8, 50% of maximal activity)
Temperature optimum: 37 °C (assay at)

Hauri, H.P.; Quaroni, A.; Isselbacher, K.J. Biogenesis of intestinal plasma membrane: posttranslational route and cleavage of sucrase-isomaltase (1979), Proc. Natl. Acad. Sci. USA, 76, 5183-5186.
Organisms: Rattus rattus
Protein: sucrase-isomaltase synthesized as a one-chain polypeptide, precursor that is split into the subunits after its transfer to the microvillus membrane
Natural substrates and products: maltose + H2O -> 2 glucose; sucrose + H2O -> D-glucose + D-fructose
Subunits: dimer (1 * 140000 - 160000 + 1 * 140000 -160000 2 large subunits, EC 3.2.1.48 and EC 3.2.1.10, functional dimer, SDS-PAGE)
Molecular weight: 140000 Da (1 * 140000 - 160000 + 1 * 140000 -160000 2 large subunits, EC 3.2.1.48 and EC 3.2.1.10, functional dimer, SDS-PAGE)

Sigrist, H.; Ronner, P.; Semenza, G. A hydrophobic form of the small-intestinal sucrase-isomaltase complex (1975), Biochim. Biophys. Acta, 406, 433-446.
Organisms: Oryctolagus cuniculus
Protein: rabbit
Natural substrates and products: maltose + H2O -> 2 glucose; sucrose + H2O -> D-glucose + D-fructose
Metals and ions: Na+ (low concentration: activation)
Inhibitors (-): Tris (concentration-dependent biphasic effect, first causing activation, fully competitive inhibition above pH 6.8, inhibition is stronger at alkaline pH values)
KM: 8.4 mM for sucrose
Specific activity: 0.1 µmol/min/mg; 17.5 µmol/min/mg
Molecular weight: 140000 Da (SDS-PAGE, sucrase-isomaltase); 220000 Da
Storage: 4°C or -20°C, 0.02% sodium azide, Triton X-100, several weeks, sucrase-isomaltase

Sjöström, H.; Noren, O.; Christiansen, L.; Wacker, H.; Semenza, G. A fully active, two-active-site, single-chain sucrase-isomaltase from pig small intestine. Implications for the biosynthesis of a mammalian integral stalked membrane protein (1980), J. Biol. Chem., 255, 11332-11338.
Organisms: Sus scrofa
Protein: pig
Natural substrates and products: maltose + H2O -> 2 glucose; sucrose + H2O -> D-glucose + D-fructose
Subunits: dimer (1 * 140000 + 1 * 150000, intact pancreatic duct, SDS -PAGE); monomer (disconnected pancreatic duct, SDS-PAGE)
Molecular weight: 140000 Da (SDS-PAGE, intact pancreatic duct, subunit I); 150000 Da (SDS-PAGE, intact pancreatic duct, subunit II); 260000 Da (SDS-PAGE, disconnected pancreatic duct)

Kolinska, J.; Kraml, J. Separation and characterization of sucrose-isomaltase and of glucoamylase of rat intestine (1972), Biochim. Biophys. Acta, 284, 235-247.
Organisms: Rattus rattus
Protein: sucrase-isomaltase
Natural substrates and products: isomaltose + H2O -> glucose; maltose + H2O -> 2 glucose; sucrose + H2O -> D-glucose + D-fructose
Substrates and products: 6-bromo-2-naphthyl-alpha-D-glucoside + H2O -> 6-bromonaphthol + alpha-D-glucose; dextran + H2O -> D-glucose; isomaltose + H2O -> 2 D-glucose; maltose + H2O -> 2 D-glucose; p-nitrophenyl-alpha-glucoside + H2O -> p-nitrophenol + D-glucose
Metals and ions: Na+
Inhibitors (-): 6-Bromo-2-naphthyl-alpha-glucoside; maltose; p-Nitrophenyl-alpha-glucoside (competitive inhibitor, inhibits both sucrase and isomaltase)
KM: 0.12 mM for 6-bromo-2-naphthyl-alpha-D-glucoside; 1.5 mM for p-nitrophenyl-alpha-D-glucoside; 3.1 mM for p-nitrophenyl-alpha-D-glucoside; 7.2 mM for maltose; 11.5 mM for isomaltose; 13.5 mM for maltose (the existence of 2 Km values supports the notion of substrate hydrolysis at 2 active sites on the sucrase-isomaltase complex); 30.8 mM for sucrose
pH optimum: 5.9 (in the presence of 50 mM Na+); 6.7
Thermal stability: 50 °C (pH 5.9, inactivation, soluble enzyme activity is stable to heat treatment, membrane associated enzyme was heat-labile under these conditions)

Muto, N.; Nakamura, T.; Yamamoto, I. Enzymatic formation of a nonreducing L-ascorbic acid alpha-glucoside: purification and properties of alpha-glucosidases catalyzing site-specific transglucosylation from rat small intestine (1990), J. Biochem., 107, 222-227.
Organisms: Rattus rattus
Natural substrates and products: maltose + H2O -> 2 glucose; sucrose + H2O -> D-glucose + D-fructose
Substrates and products: L-ascorbic acid alpha-glucoside + H2O -> ?; maltose + L-ascorbic acid <=> L-ascorbic acid alpha-D-glucoside (product: enzyme form L-ascorbic acid alpha-glucoside by splitting maltose among the disaccharides)
Specific activity: 9.5 µmol/min/mg (maltose to L-ascorbic acid alpha-glucoside forming activity)
pH optimum: 4.5-5 (L-ascorbic acid alpha-glucoside formation)
Temperature optimum: 60 °C (maximal activity of L-ascorbic acid alpha-glucoside formation and maltose hydrolysis)

Vasseur, M.; Frangne, R.; Cauzac, M.; Mahmood, A.; Alvarado, F. pH-Dependent inhibitory effects of tris and lithium ion on intestinal brush-border sucrase (1990), J. Enzyme Inhib., 4, 15-26.
Organisms: Oryctolagus cuniculus
Protein: rabbit
Natural substrates and products: maltose + H2O -> 2 glucose; sucrose + H2O -> D-glucose + D-fructose
Activators (+): 2-amino-2-methyl-1-propanol (causes activation at pH 5.2)
Inhibitors (-): Li+ (high concentration, 300 mM Li+, pH dependent inhibition, complete at pH 8); Tris (concentration-dependent biphasic effect, first causing activation, fully competitive inhibition above pH 6.8, inhibition is stronger at alkaline pH values)
KM: 15.9 mM for sucrose (pH 7.6)
Storage: 4°C or -20°C, 0.02% sodium azide, Triton X-100, several weeks, sucrase-isomaltase

Galand, G. First purification and characterization of a sucrase-isomaltase from goose kidney microvillous membrane (1990), Biochim. Biophys. Acta, 1033, 35-40.
Organisms: Anser anser
Protein: goose
Natural substrates and products: maltose + H2O -> 2 glucose; sucrose + H2O -> D-glucose + D-fructose
Specific activity: 2.95 µmol/min/mg
Molecular weight: 280000 Da (gel filtration, density gradient equilibrium centrifugation, human, sucrase-isomaltase complex); 380000 Da (380000 sucrase + 543000 isomaltase, enzyme complex after solubilisation by emulphogen and papain)
Thermal stability: 60 °C (soluble enzyme is stable at 60°C for 30 min in cortisone and thyroxine treated animals, heat-labile in control and insulin given animals, 3% activity less, incubation for 40 min)

Beaulieu, J.F.; Weiser, M.M.; Herrera, L.; Quaroni, A. Detection and characterization of sucrase-isomaltase in adult human colon and in colonic polyps (1990), Gastroenterology, 98, 1467-1477.
Organisms: Homo sapiens
Protein: sucrase-isomaltase in adult human colon and colonic polyps
Natural substrates and products: maltose + H2O -> 2 glucose; sucrose + H2O -> D-glucose + D-fructose
Subunits: dimer
Molecular weight: 220000 Da (ultracentrifugation analysis, mature complex precursor)
Application: medicine (sucrase-isomaltase SI is a marker enzyme of the absorptive villose cells in adult small intestine, human intestinal sucrase-isomaltase help develop a specific inhibitor of sucrase, to retard the absorption of sucrose in the intestinal tract of diabetic patients)

Teo, L.H.; Lateef, Z.; Ip, Y.K. Some properties of the sucrase from the digestive gland of the green mussel Perna viridis L. (1990), Comp. Biochem. Physiol. B, 96, 47-51.
Organisms: Arion ater, Lissachatina fulica, Perna viridis
Protein: slug [Arion ater]; snail [Lissachatina fulica]; green mussel Perna viridis L. [Perna viridis]
Natural substrates and products: maltose + H2O -> 2 glucose [Lissachatina fulica, Perna viridis, Arion ater]; sucrose + H2O -> D-glucose + D-fructose [Lissachatina fulica, Perna viridis, Arion ater]
Inhibitors (-): CdCl2 (0.0056 mM 50% inactivation) [Perna viridis]; CuSO4 (0.0028 mM 50% inactivation) [Perna viridis]; HgCl2 (0.0022 mM 50% inactivation) [Perna viridis]; PbCl2 (0.0079 mM 50% inactivation) [Perna viridis]; ZnCl2 (0.0133 mM 50% inactivation) [Perna viridis]
KM: 0.184 mM for sucrose [Perna viridis]
pH optimum: 5.6 [Lissachatina fulica]; 5.8 [Perna viridis]; 5.9 [Lissachatina fulica]
Temperature optimum: 40 °C [Perna viridis]; 45 °C [Lissachatina fulica]
Temperature range: 20-65 °C (from 20°C to 40°C linear increase of sucrase activity, at 65°C, 78% activity retained) [Perna viridis]
Thermal stability: 65 °C (thermostable, 78% activity) [Perna viridis]

Sandhu, M.; Mahmood, A. Kinetic characteristics of soluble and brush border alkaline phosphatase and sucrase activities in developing rat intestine: Effect of hormones (1990), Indian J. Biochem. Biophys., 27, 88-92.
Organisms: Rattus rattus
Natural substrates and products: maltose + H2O -> 2 glucose; sucrose + H2O -> D-glucose + D-fructose
Thermal stability: 50 °C (pH 5.9, inactivation, soluble enzyme activity is stable to heat treatment, membrane associated enzyme was heat-labile under these conditions); 60 °C (soluble enzyme is stable at 60°C for 30 min in cortisone and thyroxine treated animals, heat-labile in control and insulin given animals, 3% activity less, incubation for 40 min)

Kapadia, H.A.; Sivakami, S. Some properties of monkey intestinal sucrase (1990), Indian J. Biochem. Biophys., 27, 93-97.
Organisms: Platyrrhini
Natural substrates and products: isomaltose + H2O -> glucose; maltose + H2O -> 2 glucose; sucrose + H2O -> D-glucose + D-fructose
Substrates and products: maltopentaose + H2O -> ?; maltotetraose + H2O -> ?; maltotriose + H2O -> ?
Inhibitors (-): isomaltose (competitive inhibition); PCMB
KM: 1 mM for maltose; 3.2 mM for isomaltose; 3.8 mM for maltotriose; 11.1 mM for maltotetraose; 13.3 mM for maltopentaose; 20 mM for sucrose
Specific activity: 0.05 µmol/min/mg
Subunits: dimer (1 * 112000 + 1* 100000, hetero-dimer, 2 catalytically active sites for maltase and sucrase)
Molecular weight: 112000 Da (1 * 112000 + 1* 100000, hetero-dimer, 2 catalytically active sites for maltase and sucrase); 260000 Da (gel filtration)
pH optimum: 6.2

Fransen, J.A.M.; Hauri, H.P.; Ginsel, L.A.; Naim, H.Y. Naturally occuring mutations in intestinal sucrase-isomaltase provide evidence for the existence of an intracellular sorting signal in the isomaltase subunit (1991), J. Cell Biol., 115, 45-47.
Organisms: Homo sapiens
Natural substrates and products: maltose + H2O -> 2 glucose; sucrose + H2O -> D-glucose + D-fructose
Subunits: dimer (1 * 145000, sucrase + 1* 151000, isomaltase)
Molecular weight: 145000 Da (1 * 145000, sucrase + 1* 151000, isomaltase); 245000 Da (fully glycosylated enzyme in the Golgi apparatus)

Quezada-Calvillo, R.; Markowitz, A.J.; Traber, P.G.; Underdown, B.J. Murine intestinal disaccharidases: identification of structural variants of sucrase-isomaltose complex (1993), Am. J. Physiol., 265, 1142-1149.
Organisms: Mus musculus
Protein: mouse, inbred strains CBA/J, CBA/Ca, CBA/CaH, CBA/CaHN, C57B1/6
Natural substrates and products: maltose + H2O -> 2 glucose; sucrose + H2O -> D-glucose + D-fructose
KM: 20.2-21.2 mM for sucrose (inbred strains of mice with genetic and posttranslational variations in SI complex structure, incubation at 37°C)
Specific activity: 17.5 µmol/min/mg
Subunits: dimer
Molecular weight: 220000 Da
Thermal stability: 50 °C (pH 5.9, inactivation, soluble enzyme activity is stable to heat treatment, membrane associated enzyme was heat-labile under these conditions)
Cloning: mouse SI mRNA synthesized from mouse SI cDNA, pMSI-A1 cloned into pBluescript KS, cDNA cloned from mouse intestinal RNA with anchored polymerase chain reaction method

Norman, J.M.; Bunny, K.L.; Giffard, P.M. Characterization of levJ, a sucrase/fructanase-encoding gene from Actinomyces naeslundii T14V, and comparison of its product with other sucrose-cleaving enzymes (1995), Gene, 152, 93-98.
Organisms: Actinomyces naeslundii, Actinomyces naeslundii T14V
Protein: T14V [Actinomyces naeslundii, Actinomyces naeslundii T14V]
Natural substrates and products: maltose + H2O -> 2 glucose [Actinomyces naeslundii, Actinomyces naeslundii T14V]; sucrose + H2O -> D-glucose + D-fructose [Actinomyces naeslundii, Actinomyces naeslundii T14V]
Substrates and products: inulin + H2O -> ? [Actinomyces naeslundii, Actinomyces naeslundii T14V]; levan + H2O -> ? [Actinomyces naeslundii, Actinomyces naeslundii T14V]; raffinose + H2O -> ? [Actinomyces naeslundii, Actinomyces naeslundii T14V]
Molecular weight: 99320 Da (gene coding sucrase cloned in pPNG102 contains a ORF which defines a polypeptide of 99319 Da, the sequence shows similarity to previously sequenced sucrose-hydrolyzing enzymes) [Actinomyces naeslundii]
Cloning: gene levJ from a library of T14V DNA constructed in plasmid pUC18, pPNG102 contains the ORF for the sucrase polypeptide [Actinomyces naeslundii]

Kano, T.; Usami, Y.; Adachi, T.; Tatematsu, M.; Hirano, K. Inhibition of purified human sucrase and isomaltase by ethanolamine derivatives (1996), Biol. Pharm. Bull., 19, 341-344.
Organisms: Homo sapiens
Natural substrates and products: maltose + H2O -> 2 glucose; sucrose + H2O -> D-glucose + D-fructose
Inhibitors (-): 2-Amino-2-ethyl-1,3-propanediol; 2-amino-2-methyl-1,3-propanediol; 2-amino-2-methyl-1-propanol; Bis-Tris; diethanolamine; Monoethanolamine; triethanolamine; Tris (concentration-dependent biphasic effect, first causing activation, fully competitive inhibition above pH 6.8, inhibition is stronger at alkaline pH values)
Specific activity: 2.32 µmol/min/mg
Molecular weight: 130000 Da (gel filtration, density gradient, equilibrium centrifugation, sucrase subunit)
Storage: -20°C
Application: medicine (sucrase-isomaltase SI is a marker enzyme of the absorptive villose cells in adult small intestine, human intestinal sucrase-isomaltase help develop a specific inhibitor of sucrase, to retard the absorption of sucrose in the intestinal tract of diabetic patients)

Holt, S.M.; Cote, G.L. Cloning and characterization of a sucrase from Leuconostoc mesenteroides (1997), Biotechnol. Lett., 19, 903-907.
Organisms: Leuconostoc mesenteroides
Natural substrates and products: maltose + H2O -> 2 glucose; sucrose + H2O -> D-glucose + D-fructose
Cloning: expression in Escherichia coli, IPTG induction does not increase sucrase activity in Escherichia coli, the cloned gene may be transcribed from itst own promoter, the first sucrase cloned from Leuconostoc mesenteroides with invertase activity

Schönert, S.; Buder, T.; Dahl, M.K. Identification and enzymatic characterization of the maltose-inducible alpha-glucosidase MalL (sucrase-isomaltase-maltase) of Bacillus subtilis (1998), J. Bacteriol., 180, 2574-2578.
Organisms: Bacillus subtilis
Protein: maltose-inducible alpha-glucosidase MalL, sucrase-isomaltase-maltase
Natural substrates and products: maltose + H2O -> 2 glucose; sucrose + H2O -> D-glucose + D-fructose
Substrates and products: isomaltose + H2O -> 2 D-glucose; maltose + H2O -> 2 D-glucose; p-nitrophenyl-alpha-glucoside + H2O -> p-nitrophenol + D-glucose
Activators (+): maltose
KM: 0.135 mM for maltose; 0.21 mM for p-nitrophenyl-alpha-D-glucoside; 0.455 mM for isomaltose; 10.2 mM for sucrose
Specific activity: 1.47 µmol/min/mg (maltose); 2.02 µmol/min/mg (isomaltose); 4.47 µmol/min/mg (sucrose)
pH optimum: 7 (with PNPG as substrate, at pH 5.75 and 8.0 activity reduced to 50%)
Cloning: expression in Escherichia coli, the gene coding the enzyme has been identified in the ORF yvdL/malL
Purification: produced and purified in Escherichia coli RB791/pMalL

Hertel, S.; Heinz, F.; Vogel, M. Hydrolysis of low-molecular-weight oligosaccharides and oligosaccharide alditols by pig intestinal sucrase/isomaltase and glucosidase/maltase (2000), Carbohydr. Res., 326, 264-276.
Organisms: Sus scrofa
Reaction and mechanism: isomaltose + h2O = 2 D-glucose (The enzyme complex consists of two noncovalently linked subunits. The active site of the sucrase subunit cleaves alpha,beta-(1-2)glycosidic bonds and contains only two subsites and, thus can bind only two monomeric parts of a substrate with positive affinity. The isomaltase cleaves alpha-(1-6) and alpha-(1-1) glycoside bonds)
Substrates and products: 1,6-di-O-alpha-D-glucopyranosyl-D-fructofuranose + H2O -> alpha-D-glucose + D-fructose (99% cleavage compared to 1,6-di-O-alpha-D-glucopyranosyl-D-fructofuranose); 1-O-alpha-D-glucopyranosyl-D-glucitol + H2O -> alpha-D-glucose + D-glucitol (68% cleavage compared to 1-O-alpha-D-glucopyranosyl-D-glucitol); 1-O-alpha-D-glucopyranosyl-D-mannitol + H2O -> alpha-D-glucose + D-mannitol (25% cleavage compared to 1-O-alpha-D-glucopyranosyl-D-mannitol); 6-O-alpha-D-glucopyranosyl-D-glucitol + H2O -> alpha-D-glucose + D-glucitol (35% cleavage compared to 6-O-alpha-D-glucopyranosyl-D-glucitol); alpha-D-glucopyranosyl-(1-6)-alpha-D-glucopyranosyl-(1-6)-D-fructofuranose + H2O -> alpha-D-glucose + D-fructose (97% cleavage compared to alpha-D-glucopyranosyl-(1-6)-alpha-D-glucopyranosyl-(1-6)-D-fructofuranose); alpha-D-glucopyranosyl-(1-6)-alpha-D-glucopyranosyl-(1-6)-D-fructopyranose + H2O -> alpha-D-glucose + D-fructose (92% cleavage compared to alpha-D-glucopyranosyl-(1-6)-alpha-D-glucopyranosyl-(1-6)-D-fructopyranose); alpha-D-glucopyranosyl-(1-6)-alpha-D-glucopyranosyl-(1-6)-D-glucopyranose + H2O -> alpha-D-glucose; alpha-D-glucopyranosyl-(1-6)-alpha-D-glucopyranosyl-(1-6)-D-glucopyranosyl-(1-6)-D-fructofuranose + H2O -> alpha-D-glucose + D-fructose (100% cleavage compared to alpha-D-glucopyranosyl-(1-6)-alpha-D-glucopyranosyl-(1-6)-D-glucopyranosyl-(1-6)-D-fructofuranose); alpha-D-glucopyranosyl-(1-6)-beta-fructofuranosyl-alpha-D-glucopyranoside + H2O -> alpha-D-glucose + beta-D-fructose (29% cleavage compared to alpha-D-glucopyranosyl-(1-6)-beta-fructofuranosyl-alpha-D-glucopyranoside); Additional substrates are mixtures of isomers containing mannitol and glucitol, e.g. alpha-D-glucopyranosyl-(1-6)-alpha-D-glucopyranosyl-(1-1)-D-mannitol and alpha-D-glucopyranosyl-(1-6)-alpha-D-glucopyranosyl-(1-1)-D-glucitol in a ratio 2:3, alpha-D-glucopyranosyl-(1-6)-alpha-D-glucopyranosyl-(1-6)-alpha-D-gluco-pyranosyl-(1-1)-D-mannitol and alpha-D-glucopyranosyl-(1-6)-alpha-D-glucopyranosyl-(1-6)-alpha-D-gluco-pyranosyl-(1-1)-D-glucitol in a ratio 2:3, 1,6-di-O-alpha-D-glucopyranosyl-D-mannitol and 1,6-di-O-alpha-D-glucopyranosyl-D-glucitol, alpha-D-glucopyranosyl-(1-6)-alpha-D-glucopyranosyl-(1-1)-D-mannitol and alpha-D-glucopyranosyl-(1-6)-alpha-D-glucopyranosyl-(1-1)-D-glucitol. The end products are glucose, mannose and glucitol in accordance with the composition of the initial substrate.
Localisation: brush border
Source tissue: intestinal mucosa
Names used: sucrase/isomaltase

Mukherjee, S.; Khowala, S. Regulation of cellobiase secretion in Termitomyces clypeatus by co-aggregation with sucrase (2002), Curr. Microbiol., 45, 70-73.
Organisms: Termitomyces clypeatus
Natural substrates and products: the enzyme is involved in regulating the secretion of cellobiase through co-aggregation
Specific activity: comparison of activity from washed mycelia in secreting and non-secreting media from extracellular, intracellular fractions in dependence on grown time
Localisation: cell bound (0.5-1.5% of total activity); extracellular; intracellular
Source tissue: culture condition:xylose-grown cell; mycelium (production of enzyme in secreting and non-secreting medium)

Finn, A.L.; Kuzhikandathil, E.V.; Oxford, G.S.; Itoh-Lindstrom, Y. Sucrase-isomaltase is an adenosine 3',5'-cyclic monophosphate-dependent epithelial chloride channel (2001), Gastroenterology, 120, 117-125.
Organisms: Necturus maculosus
Reaction and mechanism: isomaltose + h2O = 2 D-glucose (the protein with strong homology to a rabbit sucrase-isomaltase is a cAMP-dependent epithelial chloride channel)
Molecular weight: 200000 Da
Cloning: expression in Chinese hamster ovary cells and in Xenopus laevis oocytes

Kaur, N.; Kaur, J.; Mahmood, A. Effect of harmaline on rat intestinal brush border sucrase activity (2002), INDIAN J. Biochem. Biophys., 39, 119-123.
Organisms: Rattus norvegicus
Localisation: brush border; membrane
Source tissue: intestine
Names used: pro-SI; sucrase-isomaltase enzyme complex

Kim, H.S.; Park, H.J.; Heu, S.; Jung, J. Molecular and functional characterization of a unique sucrose hydrolase from Xanthomonas axonopodis pv. glycines (2004), J. Bacteriol., 186, 411-418.
Organisms: Xanthomonas axonopodis
Protein: supH (Q6UVM5)
Substrates and products: not: alpha-D-glucopyranosyl-(1-4)-D-glucopyranose, alpha-D-glucopyranosyl-(1-6)-D-glucopyranose, alpha-D-glucopyranosyl alpha-D-glucopyranoside, alpha-D-galactopyranosyl-(1-6)-alpha-D-glucopyranosyl-(1-2)-beta-D-fructofuranoside, alpha-D-galactopyranosyl-(1-6)-alpha-D-galactopyranosyl-(1-6)-alpha-D-glucopyranosyl-(1-2)-beta-D-fructofuranoside; p-nitrophenyl-alpha-D-glucopyranoside + H2O -> p-nitrophenol + alpha-D-glucopyranose; sucrose + H2O -> D-glucose + D-fructose
KM: 2.4 mM for sucrose (pH 7.5, 30°C)
Subunits: monomer (1 * 64000, SDS-PAGE)
Molecular weight: 64000 Da (1 * 64000, SDS-PAGE)
pH optimum: 7.5
pH range: 6.5-8.5
Temperature optimum: 40 °C
Temperature range: 30 °C (85% of maximal activity at 40°C)
pI: 6
Thermal stability: 30 °C (half-life 14 h); 40 °C (half-life 3.5 h)
Names used: sucrose hydrolase

Jacob, R.; Purschel, B.; Naim, H.Y. Sucrase is an intramolecular chaperone located at the C-terminal end of the sucrase-isomaltase enzyme complex (2002), J. Biol. Chem., 277, 32141-32148.
Organisms: Homo sapiens
Localisation: membrane (the isomaltase subunit is membrane associated and the sucrase subunit is hydrophilic)
Post-translational modification: glycoprotein (the individual expression of isomaltase subunit in COS-1 cells results in a malfolded and transport-incompetent glycoprotein, during the sucrase subunit a transport-competent protein)
Molecular weight: The enzyme complex is a pseudo-dimeric assembly of a correctly folded and an enzymatically active pro-SI. The sucrase subunit functions as an intramolecular chaperone implicated in the folding of isomaltase subunit. After acquisition of a correct folding in the sucrase subunit this mature form binds tightly to the isomaltase, disrupting its interaction with calnexin. The consequence is that the isomaltase subunit acquires correct folding and sucrase subunit is no longer secreted into the external milieu.
Cloning: expression of the cDNA constructs encoding the sucrase and isomaltase domains in transfected cells

Proepsting, M.J.; Jacob, R.; Naim, H.Y. A glutamine to proline exchange at amino acid residue 1098 in sucrase causes a temperature-sensitive arrest of sucrase-isomaltase in the endoplasmic reticulum and cis-Golgi (2003), J. Biol. Chem., 278, 16310-16314.
Organisms: Homo sapiens
Variants: Q1098P (the mutation causes a temperature-sensitive arrest of enzyme in the endoplasmic reticulum and cis-Golgi, at 20°C the mutant shows 93% activity in comparison to 100% activity of wild-type enzyme. At 37°C the mutant shows 10% activity in comparison to 100% activity of wild-type enzyme)
Cloning: transfection in COS-1 cells

Petersen, Y.M.; Elnif, J.; Schmidt, M.; Sangild, P.T. Glucagon-like peptide 2 enhances maltase-glucoamylase and sucrase-isomaltase gene expression and activity in parenterally fed premature neonatal piglets (2002), Pediatr. Res., 52, 498-503.
Organisms: Sus scrofa
Protein: parenterally fed premature neonatal piglets
Activators (+): glucagons-like peptide 2 (enhances the activity)
Localisation: brush border
Source tissue: small intestine
Cloning: glucagons-like peptide 2 enhances enzyme gene expression
Names used: sucrase-isomaltase

Gu, N.; Suzuki, N.; Takeda, J.; Adachi, T.; Tsujimoto, G.; Aoki, N.; Ishihara, A.; Tsuda, K.; Yasuda, K. Effect of mutations in HNF-1alpha and HNF-1beta on the transcriptional regulation of human sucrase-isomaltase in Caco-2 cells (2004), Biochem. Biophys. Res. Commun., 325, 308-313.
Organisms: Homo sapiens
Natural substrates and products: the enzyme expression is transactivated by transcription factors hepatocyte nuclear factors 1alpha and 1beta, HNF-1alpha and HNF-1beta, molecular mechanism and responsible amino acids of HNFs, overview
Activators (+): transcription factors HNF-1alpha and HNF-1beta transactivate enzyme expression in the small intestine, reduced activation activity of 13 HNF mutants, overview
Source tissue: Caco-2 cell; small intestine
Names used: sucrase-isomaltase

Martin-Latil, S.; Cotte-Laffitte, J.; Beau, I.; Quero, A.M.; Geniteau-Legendre, M.; Servin, A.L. A cyclic AMP protein kinase A-dependent mechanism by which rotavirus impairs the expression and enzyme activity of brush border-associated sucrase-isomaltase in differentiated intestinal Caco-2 cells (2004), Cell. Microbiol., 6, 719-731.
Organisms: Homo sapiens
Natural substrates and products: rhesus monkey rotavirus impairs expression and activity of the brush border-associated enzyme in Caco-2 cells, the inhibition is not due to virus-induced, Ca2+-dependent disassembly of the F-actin cytoskeleton, but to a mechanism involving cAMP protein kinase A, PKA, EC 2.7.11.11, signalling and hyperphosphorylation of cytokeratin 18, the effect is antagonized by PKA blockers, e.g. H-89
Inhibitors (-): rhesus monkey rotavirus impairs expression and activity of the brush border-associated enzyme in Caco-2 cells, the inhibition is not due to virus-induced, Ca2+-dependent disassembly of the F-actin cytoskeleton, but to a mechanism involving cAMP protein kinase A, PKA, EC 2.7.11.11, signalling and hyperphosphorylation of cytokeratin 18, the effect is antagonized by PKA blockers, e.g. H-89
Specific activity: 0.14 µmol/min/mg (rhesus monkey rotavirus-infected Caco-2 cells); 0.3 µmol/min/mg (uninfected Caco-2 cells)
Localisation: brush border (associated); cytoskeleton; membrane
Source tissue: Caco-2 cell; small intestine
Names used: sucrase-isomaltase